recN
Escherichia coli K-12 MG1655, RegulonDB 14.5

Location: 2751795-2753456, forward strand
Promoter sequences: the transcription start is the capital letter

Genes in order:
1. recN (b2616): DNA repair protein RecN

Transcription units:
- recN, from promoter recNp (sigma70), start -36 from recN, sequence aattattctaattttacgccagcctctttactgtatataaaaccagtttatactgtacacAataacagtaatggtttttca; repressed by DnaA-ATP, LexA. Weak evidence, PMID 29967594.
